ADP-L-glycero-beta-D-manno-heptose biosynthesis in Escherichia coli (strain ATCC 8739 / DSM 1576 / NBRC 3972 / NCIMB 8545 / WDCM 00012 / Crooks)

Class: Nucleotide-sugar biosynthesis

Sub-pathway: ADP-L-glycero-beta-D-manno-heptose from D-glycero-beta-D-manno-heptose 7-phosphate
Step 1 of 4: Bifunctional protein HldE, gene hldE (EcolC_0647), UniProt B1IRR4, EC 2.7.1.167, 2.7.7.70
  D-glycero-beta-D-manno-heptose 7-phosphate + ATP = D-glycero-beta-D-manno-heptose 1,7-bisphosphate + ADP + H(+) [RHEA:27473]
  D-glycero-beta-D-manno-heptose 1-phosphate + ATP + H(+) = ADP-D-glycero-beta-D-manno-heptose + diphosphate [RHEA:27465]
  Function: Catalyzes the phosphorylation of D-glycero-D-manno-heptose 7-phosphate at the C-1 position to selectively form D-glycero-beta-D-manno-heptose-1,7-bisphosphate.
  Function: Catalyzes the ADP transfer from ATP to D-glycero-beta-D-manno-heptose 1-phosphate, yielding ADP-D-glycero-beta-D-manno-heptose.
  Evidence for the pathway: by sequence model
Step 3 of 4: Bifunctional protein HldE, gene hldE (EcolC_0647), UniProt B1IRR4, EC 2.7.1.167, 2.7.7.70
  D-glycero-beta-D-manno-heptose 7-phosphate + ATP = D-glycero-beta-D-manno-heptose 1,7-bisphosphate + ADP + H(+) [RHEA:27473]
  D-glycero-beta-D-manno-heptose 1-phosphate + ATP + H(+) = ADP-D-glycero-beta-D-manno-heptose + diphosphate [RHEA:27465]
  Function: Catalyzes the phosphorylation of D-glycero-D-manno-heptose 7-phosphate at the C-1 position to selectively form D-glycero-beta-D-manno-heptose-1,7-bisphosphate.
  Function: Catalyzes the ADP transfer from ATP to D-glycero-beta-D-manno-heptose 1-phosphate, yielding ADP-D-glycero-beta-D-manno-heptose.
  Evidence for the pathway: by sequence model
Step 4 of 4: ADP-L-glycero-D-manno-heptose-6-epimerase, gene hldD (EcolC_0090), UniProt B1IZH2, EC 5.1.3.20
  ADP-D-glycero-beta-D-manno-heptose = ADP-L-glycero-beta-D-manno-heptose [RHEA:17577]
  Cofactors: NADP(+)
  Function: Catalyzes the interconversion between ADP-D-glycero-beta-D-manno-heptose and ADP-L-glycero-beta-D-manno-heptose via an epimerization at carbon 6 of the heptose.
  Evidence for the pathway: by sequence model
